TAGLN: innate immunity interactions
Curated in InnateDB. Organism: Homo sapiens.

- ISG15 interacts with TAGLN (physical association). affinity chromatography technology, PMID 16009940; unspecified method, epithelial cell, cervical cancer cell line, PMID 16009940
- TAGLN interacts with HDAC2 (physical association; TAGLN dna). chromatin immunoprecipitation assays, embryonic kidney cell line, PMID 19465385